Caption: Cdc42-SRF signaling pathway regulates cytoskeletal genes that are important in the development and maintenance of cardiovascular structure and function. The schematic here is a simplified presentation of the cdc42 pathway with some of the main proteins, which are potential targets of the miRNAs from the miR-17-92 cluster and its paralogs, the miR-106a-363 and miR-106b-25 clusters. The targeting information has been obtained from the literature and from the bioinformatics search with TargetScan and http://www.microrna.org/ databases.
Paper: MicroRNA Clusters in the Adult Mouse Heart: Age-Associated Changes. Xiaomin Zhang, et al. Biomed Res Int. 2015;2015:732397. PMC4499379, Figure 6
Pathway figure: Cdc42-SRF signaling pathway regulates cytoskeletal genes that are important in the development and maintenance of cardiovascular structure and function
